Pathway figure: Nourishing Better Vision: The ARVO 2021 Mildred Weisenfeld Award Lecture
Paper: Nourishing Better Vision: The ARVO 2021 Mildred Weisenfeld Award Lecture. Paul S. Bernstein. Invest Ophthalmol Vis Sci. 2022 Mar;63(3):13. PMC8934560, F3
Automatic matches of the figure's words to Homo sapiens gene names (unchecked): ELOVL5, ELOVL2, DES, ELOVL1, ELOVL3, ELOVL4

Caption: Biosynthetic pathway for production of very-long-chain polyunsaturated fatty acids (VLC-PUFAs) in mammals (A). Chemical synthesis of VLC-PUFA 32:6 n-3 starting from docosahexaenoic acid (DHA; 22:6 n-3) (B). For further details on the synthesis of 32:6 n-3, see Reference 68. B Reprinted from Gorusupudi A, Rallabandi R, Li B, et al. Retinal bioavailability and functional effects of a synthetic very-long-chain polyunsaturated fatty acid in mice. Proc Natl Acad Sci USA. 2021;118(6):e2017739118.
